Adams2019 - The regulatory role of shikimate in plant phenylalanine metabolism (BioModels BIOMD0000000847)

Publication: PMID 30412698
Annotated as: NCIT:C20633

This is a mathematical model of phenylalanine metabolism in plants as influenced by shikimate, with specific evidence of how shikimate dynamics influence phenylalanine metabolism as a function of phenylalanine availability.

Compartments: compartment (size 1) 

Species
- X_1: initial 0; CHEBI:36208; GO:0009536
- X_2: initial 0; CHEBI:28044
- X_3: initial 0; CHEBI:36208; GO:0005829
- X_4: initial 0; CHEBI:91005

Reactions
1. a_0_Shikimate_Biosynthesis: (nothing) => X_1
   rate = compartment * Constant_flux__irreversible(a_0)
   GO:0033587
2. V_1_Phenylalanine_Biosynthesis_Shikimate: X_1 => X_2
   rate = compartment * Function_for_Phenylalanine_Biosynthesis_Shikimate(a_1, X_1, K_1, b, X_2)
   GO:0009094
3. V_3_Caffeoyl_Shikimate_Biosynthesis: X_2 + X_3 => X_4
   rate = compartment * Function_for_Caffeoyl_Shikimate_Biosynthesis(a_3, X_2, X_3, K_3_2, K_3_3)
   GO:0009058, CHEBI:91005
4. V_4_Mass_Release_Monolignol_Pathway: X_4 => X_3
   rate = compartment * Henri_Michaelis_Menten__irreversible(X_4, K_4, a_4)
   CHEBI:64477, NCIT:C18611
5. V_5_Phenylalanine_To_Protein: X_2 => (nothing)
   rate = compartment * Henri_Michaelis_Menten__irreversible(X_2, K_5, a_5)
   NCIT:C18103
6. V_2_Shikimate_Transport: X_1 <=> X_3
   rate = compartment * Function_for_V_2_Shikimate_Transport(a_2_plus, X_1, K_2_plus, b2f, X_3, a_2_minus, K_2_minus, b2r)
   GO:0015733

Functions
- Henri_Michaelis_Menten__irreversible(substrate, Km, V) = V * substrate / (Km + substrate)
- Constant_flux__irreversible(v) = v
- Function_for_Caffeoyl_Shikimate_Biosynthesis(a_3, X_2, X_3, K_3_2, K_3_3) = a_3 * X_2 * X_3 / ((K_3_2 + X_2) * (K_3_3 + X_3))
- Function_for_Phenylalanine_Biosynthesis_Shikimate(a_1, X_1, K_1, b, X_2) = a_1 * X_1 / (K_1 * (1 + b * X_2) + X_1)
- Function_for_V_2_Shikimate_Transport(a2f, X_1, K2f, b2f, X_3, a2r, K2r, b2r) = a2f * X_1 / (K2f * (1 + b2f * X_3) + X_1) - a2r * X_3 / (K2r * (1 + b2r * X_1) + X_3)

Parameters
a_1 = 100; K_1 = 0.1; b = 1; a_2_plus = 2; K_2_plus = 100; a_2_minus = 1.5; K_2_minus = 100; a_3 = 75; K_3_3 = 0.1; a_4 = 75; K_4 = 1; a_5 = 5
K_5 = 1; K_3_2 = 1; a_0 = 25; b2f = 0; b2r = 0